Pathway figure: Biosynthetic pathway for astaxanthin engineered in S
Paper: Metabolic Engineering of Saccharomyces cerevisiae for Astaxanthin Production and Oxidative Stress Tolerance . Ken Ukibe, et al. Appl Environ Microbiol. 2009 Nov;75(22):7205-7211. PMC2786542, F1
Automatic matches of the figure's words to Homo sapiens gene names (unchecked): RFX1, PEX2

Caption: Biosynthetic pathway for astaxanthin engineered in S. cerevisiae. This pathway shows systematic astaxanthin biosynthesis from the mevalonate pathway in S. cerevisiae, into which the carotenogenic genes from X. dendrorhous shown in parentheses and bacteria were introduced. The endogenous genes of S. cerevisiae are underlined. The black, white, and gray thick arrows indicate the reactions catalyzed by the enzymes encoded by crtW, crtZ, and crtS, respectively. Although the crtS-mediated biosynthesis of astaxanthin has been poorly understood, the pathway proposed by Andrewes et al. () is shown in this figure. DMAPP, dimethylallyl pyrophosphate; FPP, farnesyl pyrophosphate; IPP, isopentenyl pyrophosphate.
